Blood vessel structure and main endothelial functions
Circulating biologic markers of endothelial dysfunction in cerebral small vessel disease: A review. Anna Poggesi, et al. J Cereb Blood Flow Metab. 2016 Jan;36(1):72-94. PMC4758546, Figure 1

Schematic representation of blood vessel structure and main endothelial functions. (A) EC and regulation of vascular tone. The regulation of vascular tone is obtained through the balanced production of vasodilators and vasoconstrictors in response to a variety of stimuli., The left side of (A) shows the main mechanisms involved in vasodilatation: Nitric oxide (NO) is the predominant mediator of normal vascular function and is generated from L-arginine through endothelial NO synthase (NOS). When released by the endothelium, NO diffuses in the vessel wall, to the vascular SMC, and activates guanylate cyclase causing SMC relaxation. Another endothelium-derived vasodilator is prostacyclin (PGI2), generated by cyclooxygenase (COX) and arachidonic acid metabolism. PGI2 activates adenylate cyclase with subsequent generation of cAMP and final relaxation of the underlying smooth muscle cells. NO and PGI2 have also important antiplatelet effects, as they limit aggregation; both of them are involved in the inhibition of coagulation, inflammation, and smooth muscle cells proliferation. The right side of (A) shows the main mechanisms involved in vasoconstriction. The main vasoconstrictive factor is Endothelin (ET), an endothelium-derived 21-amino-acid peptide (the ET family consists of three structurally related peptides, ET-1, ET-2, and ET-3). The product of ET transcription is prepro-ET, which is cleaved by a neutral endopeptidase to form the active precursor pro-ET. Pro-ET may be released from the non-luminal surface of the endothelial cells and converted to mature ET by the membrane-bound metalloproteinase endothelin-converting enzyme (ECE). The two ET receptors, both coupled to G proteins, are endothelin A (ETA) receptor, situated on the vascular SMC, and endothelin B (ETB) receptor, located on endothelial cells. Binding to ETA receptor stimulates phospholipase C initiating in turn events leading eventually to SMC contraction. The result of ET binding to ETB receptor on endothelial cells is the release of NO and PGI2, which opposes the vasoconstricting action of ET. ET also exert mitogenic activity on SMC (not shown in picture). Many factors stimulating ET synthesis, such as thrombin and angiotensin II, also cause the release of vasodilatator PG12 and/or NO, which oppose the vasoconstricting action of ET. (B) Endothelial cells and coagulation and fybrinolysis. The major antiplatelet agents secreted by endothelial cells are PGI2 and NO. In the quiescent state, endothelial cells maintain blood fluidity by promoting the activity of numerous anticoagulant pathways, the most important being the protein C/protein S pathway (PC/PS), which is initiated when thrombin interacts with the endothelial cell receptor thrombomodulin (TM), facilitating activation of protein C. Activated protein C (aPC) inactivates two cofactors essential for blood coagulation: factors VIIIa and Va. To be effective, protein C must form a complex with protein S, which is synthesized by endothelial cells. Complex formation between thrombin and thrombomodulin also prevents thrombin from being able to clot fibrinogen or to activate platelets. Moreover, the endothelial cell surface is rich in heparin-like glycosaminoglycans (HSPG) to which antithrombin (AT) is bound thus providing the main site for inactivation of active thrombin. Endothelial cells also synthesize tissue factor (TF) pathway inhibitor and participates in fibrinolysis by releasing tissue-type plasminogen activator (t-PA) and urokinase, allowing the transformation of plasminogen into plasmin, which degrades thrombi by digesting fibrin network. t-PA is constitutively released while urokinase is only synthesized by activated endothelial cells. The natural inhibitor of t-PA, plasminogen activator inhibitor type 1 (PAI-1) is also constitutively secreted by endothelial cells. The balance of t-PA and PAI-1, which is normally in favor of PAI-1 is also altered by (continued) Figure 1. Continued. cytokines, again in a way that is procoagulant. After activation, the balance of endothelial properties can be tipped to favor platelet aggregation and clot formation through coordinate induction of procoagulant/prothrombotic factors and suppression of anticoagulant mechanisms. Operating in coordination, these changes can allow fibrin formation and platelet activation to proceed in an inflamed focus. At least two mediators released by activated endothelial cells favor platelet activation. The first one is the lipid mediator platelet-activating factor (PAF), synthesized by endothelial cells stimulated by thrombin, histamine, or cytokines. Most of the produced PAF remains membrane associated. PAF is a potent platelet activator and can promote platelet adhesion to endothelial cells. The second is the von Willebrand factor (vWF) of which endothelial cells are the major source. vWF is constitutively secreted into the plasma and the subendothelial matrix. It is also stored in high amount in intracellular Weibel–Palade bodies, which can be mobilized rapidly in response to agonists like thrombin. Endothelial cells do not normally express the primary trigger of the coagulation system, TF. However, when exposed to thrombin, cytokines, or lipopolysaccharides (LPS), endothelial cells synthesize and express TF at their surface. Once coagulation has been initiated, endothelial cells promote thrombi activation since the activity of factor Xa (generated by TF plus factor VII) is locally enhanced by promotion of binding with its cofactor Va at adjacent Xa and Va receptors on the endothelial cell surface. Thrombin is the main effector protease of the coagulation cascade. Factor Xa, activated by factor VIIa and TF, converts prothrombin into active thrombin. This protease converts circulating fibrinogen into fibrin monomer, which polymerizes to form fibrin, the fibrous matrix of blood clot. In endothelial cells, thrombin causes vWF release, the appearance of P-selectin at the plasma membrane, production of PAF and chemokines. Prothrombin fragment 1 + 2 (F1 + 2) and thrombin–antithrombin (TAT) complexes may be measured to assess thrombin activation. Endothelial cells also change shape and show increased permeability. All together, these changes initiate a proinflammatory and procoagulation situation. Thrombin similarly activates platelets. (C) Endothelial cells, inflammation, repair, and remodeling. Endothelial factors involved in the phase of increased vascular permeability include NO, prostaglandins, and platelet activating factor (PAF). Endothelial cells are also the ‘gatekeepers’ of the cell recruitment in inflammation. (C) Left side depicts the main events involved in the recruitment of leukocytes from the circulation into the extravascular space, critical for inflammatory responses, and repair of tissue injury. Once activated, endothelial cells express adhesion molecules on their surfaces thus allowing the binding to reciprocal molecules on the surfaces of circulating leukocytes. Finally, chemotactic factors attract leukocytes along a chemical gradient to the site of injury. Adhesion molecules involved in leukocyte recruitment include four molecular families which are selectins, addressins, integrins, and immunoglobulins. P-selectin is preformed and stored within Weibel-Palade bodies of endothelial cells and α-granules of platelets, allowing the rapid transportation to the cell surface, upon stimulation and thus the rapid adhesive interaction between endothelial cells and leukocytes. E-selectin is not expressed on quiescent endothelial cell surfaces but is induced by inflammatory mediators, such as cytokines or bacterial LPS. L-selectin is mainly expressed on leukocytes. Vascular addressins are mucin-like glycoproteins expressed on the surface of endothelial cells as well as leukocytes. They possess sialyl-Lewis X, which binds the lectin domain of selectins. Their functions include regulation of localization of leukocytes and are involved in lymphocyte activation. Vascular cell adhesion molecule (VCAM-1), together with intercellular adhesion molecules 1 and 2 (ICAM-1, ICAM-2), are adhesion molecules belonging to the immunoglobulin (Ig) superfamily. Platelet/endothelial cell adhesion molecule-1 (PECAM-1) is a member of the Ig superfamily expressed on the surface, at intercellular junctions, of unstimulated endothelial cells, as well as on other types of cells including circulating leukocytes, which is important for the passage of leukocyte across the endothelium. The interaction between endothelial and leukocyte PECAM-1 is fundamental for transmigration. The right side of (C) shows main mechanisms implicated in endothelial repair. Mediators of angiogenesis are growth factors, among which vascular endothelial growth factor (VEGF) is the most specific for endothelium, cytokines, chemokines, matrix metalloproteinases (MMPs), and extracellular matrix macromolecules, which may influence endothelial proliferation directly or indirectly by means of the stimulation and the production of other angiogenic factors. Circulating endothelial progenitor cells (EPC) are hematopoietic stem cells with limited pluripotent potential, mainly involved in formation of new vessels after ischemia and in repairing damaged endothelium. Circulating progenitors cells (CPCs) are more undifferentiated bone marrow-derived cells, involved in damaged brain repair. Circulating endothelial cells (CEC) are mature endothelial cells released from the intima after vascular damage. In pathologic conditions with endothelial dysfunction, the number of EPC and CPC is reduced, while CEC levels are increased. BM, basal membrane; EC, endothelial cells; ExM, extracellular matrix; PMN, polymorphonuclear leukocytes; SMC, smooth muscle cells.
